enviPath rule bt0078-232: Nitrobenzenoid > Hydroxylaminobenzenoid

SMIRKS Representation
[#8-]-[#7+:1](=[O:4])-[c:2]1[c:5][c:6][c:7][c:8][c:9]1>>[H][#8:4]-[#7:1]-[c:2]1[c:5][c:6][c:7][c:8][c:9]1
Reactant SMARTS
[#8-]-[#7+:1](=[O:4])-[c:2]1[c:5][c:6][c:7][c:8][c:9]1
Reactant Filter SMARTS
Product SMARTS
[H][#8:4]-[#7:1]-[c:2]1[c:5][c:6][c:7][c:8][c:9]1
Product Filter SMARTS
Included in Composite Rules
bt0078
Scenarios
Reactions
Eawag BBD reaction r0463 Eawag BBD reaction r0465 Eawag BBD reaction r0466 Eawag BBD reaction r0469 Eawag BBD reaction r0625, Eawag BBD reaction r0624 Eawag BBD reaction r0849 Eawag BBD reaction r1495
Pathways
2,4,6-Trinitrotoluene (anaerobic) Nitrophenol Family (an/aerobic) o-Nitrobenzoate Trinitrotoluene
